a cobamide lower ligand ribotide (cpd44613) in ModelSEED biochemistry

MetaCyc Cobamide-Lower-Ligand-Ribotides

Formed in:
- H2O + an adenosylcobamide <=> H+ + Adenosyl cobinamide phosphate + a cobamide lower ligand ribotide (rxn58564)
- H2O + a cobamide <=> H+ + a cobinamide phosphate + a cobamide lower ligand ribotide (rxn59906)